iJN678: Nucleotide sugars metabolism
Organism: Synechocystis sp. PCC 6803
4 reactions and 5 genes.

1. Glucose-1-phosphate thymidylyltransferase (G1PTT), EC 2.7.7.24
   DTTP + D-Glucose 1-phosphate + H+ → DTDPglucose + Diphosphate  (cytosol)
   Genes: rfbA or rfbF

2. DTDPglucose 4,6-dehydratase (TDPGDH), EC 4.2.1.46
   DTDPglucose → DTDP-4-dehydro-6-deoxy-D-glucose + H2O  (cytosol)
   Genes: rfbB or rfbB

3. DTDP-4-dehydrorhamnose 3,5-epimerase (TDPDRE), EC 5.1.3.13
   DTDP-4-dehydro-6-deoxy-D-glucose → DTDP-4-dehydro-6-deoxy-L-mannose  (cytosol)
   Genes: rfbC or rfbC

4. DTDP-4-dehydrorhamnose reductase (TDPDRR), EC 1.1.1.133
   DTDP-4-dehydro-6-deoxy-L-mannose + H+ + NADPH → DTDP-L-rhamnose + NADP+  (cytosol)
   Genes: rfbD

Genes: rfbA, rfbF, rfbD, rfbC, rfbB